MNXR201089: reaction in the MetaNetX namespace

Reaction: dehydro-L-arabinono-1,4-lactone (MNXM1129770) + H(+) (MNXM1) + H2O2 (MNXM732620) = L-xylono-1,4-lactone (MNXM4031) + O2 (MNXM735438)
Mass and charge balanced.
Compounds:
- dehydro-L-arabinono-1,4-lactone (MNXM1129770; chebi:177361), C5H5O5, charge -1, SMILES O=C1O[C@@H](CO)C([O-])=C1O
- H(+) (MNXM1; mnx:PROTON), H, charge 1, SMILES [H+]
- H2O2 (MNXM732620; chebi:16240), H2O2, charge 0, SMILES [H]OO[H]
- L-xylono-1,4-lactone (MNXM4031; chebi:18118), C5H8O5, charge 0, SMILES O=C1O[C@@H](CO)[C@@H](O)[C@@H]1O
- O2 (MNXM735438; chebi:15379), O2, charge 0, SMILES O=O

The same reaction in each source database:
- Rhea 68360: L-xylono-1,4-lactone + O2 = dehydro-L-arabinono-1,4-lactone + H2O2 + H(+)
